Dichlorodiphenyl Dichloroethylene
Rodentia, Comparative Toxicogenomics Database, MeSH D003633

Interactions in context:
- Dichlorodiphenyl Dichloroethylene binds to and results in increased activity of NR1I2 protein (PMID 16054614)
- Dichlorodiphenyl Dichloroethylene binds to and results in increased activity of NR1I3 protein (PMID 16054614)

Effects on cell and tissue processes:
- [Dichlorodiphenyl Dichloroethylene co-treated with Calcium] results in increased protein kinase C activity, in Brain (PMID 2706741)
